Regulon: NtrC regulon
Organism: Vibrio shilonii AK1
Source: RegPrecise 3
Regulator type: Transcription factor
Regulation mode: activator (repressor)
Size: 4 genes in 3 operons
Method: comparative genomics reconstruction; positions are relative to the first gene's start codon
Biological process: Nitrogen assimilation
Effector: Phosphorylated NtrB, signal histidine kinase
Regulator family: Fis
Regulator locus tag: VSAK1_12502
Regulog: NtrC - Vibrionales

Regulated operons:
- amtB2. Site: TTCACTATATTGGTGCG at -238 (score 5.2). Genes: amtB2 (VSAK1_11520): Ammonium transporter.
- ntrB-ntrC. Site: TGCACCATTTTAGTGCA at -123 (score 5.8). Genes: ntrB (VSAK1_12507): Nitrogen regulation protein NR(II) (EC 2.7.3.-); ntrC (VSAK1_12502): Nitrogen regulation protein NR(I), Fis family.
- glnA. Site: TGCACCATAAAAGTGCA at -225 (score 5.4). Genes: glnA (VSAK1_12517): Glutamine synthetase type I (EC 6.3.1.2).
